Pathway figure: Ferroptosis signaling pathway
Paper: Critical role of non-coding RNA-mediated ferroptosis in urologic malignancies. Wei Li, et al. Front Immunol. 2024;15(NA). PMC11560455, F1
Text mining of the figure suggests these Homo sapiens genes: TF, TFRC, STEAP3, SLC40A1, ACSL4, GCH1, LPCAT3, DHODH, LOX, GPX4

Caption: Ferroptosis signaling pathway. Ferroptosis is primarily regulated by iron metabolism, amino acid metabolism, and lipid metabolism. Initially, extracellular iron ions bind to TF/TFRC, subsequently entering the cytoplasm to form endosomes. These ions then enter the labile iron pool (LIP) via the actions of STEAP3 metal reductase and DMT1. Ferritin regulates the content of the LIP through autophagy or storage, whereas excess iron ions are expelled from cells via SLC40A1. The Fenton reaction involving Fe²+ and hydrogen peroxide generates reactive oxygen species (ROS), which promote ferroptosis. Secondly, cystine enters the cell via System Xc- and is converted to glutathione (GSH) through reduction and enzymatic reactions. The GSH-GPX4 axis functions as an antioxidant defense system in vivo, inhibiting ferroptosis. Lastly, polyunsaturated fatty acids (PUFA) in lipids are enzymatically converted into PL-PUFA-OOH, promoting ferroptosis. Additionally, the FSP1-CoQ10-NAD(P)H, PPR11-DHODH, and GCH1-BH4 pathways also regulate ferroptosis
